3-sulfanylhexan-1-ol (cpd33025) in ModelSEED biochemistry

formula C6H14OS, charge 0, mass 134.236; SMILES CCCC(S)CCO; InChIKey TYZFMFVWHZKYSE-UHFFFAOYSA-N

Synonyms: 3-Mercapto-1-hexanol; 3-Mercaptohexan-1-ol; 3-Sulfanyl-1-hexanol; 3-Sulphanylhexan-1-ol; 3-sulfanyl-1-hexanol

MetaCyc CPD-21109; ChEBI 77690

Formed in:
- H2O + 3-sulfanylhexan-1-ol-[Cys] conjugate <=> NH3 + Pyruvate + 3-sulfanylhexan-1-ol (rxn42346)
- 3-sulfanylhexan-1-ol-[Cys] conjugate <=> Dehydroalanine + 3-sulfanylhexan-1-ol (rxn46015)